Curated chemical-gene interactions, Comparative Toxicogenomics Database
Organism: Mus musculus

The compound results in increased expression of protein:
- Adipoq, Ins1 (PMID 23784744)

The compound results in decreased expression of mRNA:
- Bace1 (PMID 16407166)

The compound results in decreased expression of protein:
- Retn (PMID 23784744)

Effects on cell and tissue processes:
- [the compound binds to Cholinesterase Inhibitors] which results in decreased response to toxic substance, in Ear, Skin (PMID 21319177)
- [[the compound binds to Cholinesterase Inhibitors] which results in decreased response to toxic substance] which results in decreased susceptibility to 2-chloroethyl ethyl sulfide, in Ear, Skin (PMID 21319177)
- [[the compound binds to Cholinesterase Inhibitors] which results in decreased response to toxic substance] which results in decreased susceptibility to Tetradecanoylphorbol Acetate, in Ear, Skin (PMID 21319177)
- [the compound binds to Galantamine] which results in decreased response to toxic substance, in Ear, Skin (PMID 21319177)
- [[the compound binds to Galantamine] which results in decreased response to toxic substance] which results in decreased susceptibility to 2-chloroethyl ethyl sulfide, in Ear, Skin (PMID 21319177)
- the compound results in decreased response to toxic substance, in Ear, Skin (PMID 21319177)
- [the compound results in decreased response to toxic substance] which results in decreased susceptibility to Tetradecanoylphorbol Acetate, in Ear, Skin (PMID 21319177)

Compound: Naproxen (MeSH D009288)
